PTC4 (SGD:S000000329)
GO-CAM causal activity model. Organism: Saccharomyces cerevisiae S288C.

Annotated activities:
- PTC4 acts in protein dephosphorylation [PMID 10580002]
- PTC4 has protein serine/threonine phosphatase activity [PMID 10580002]
Other statements:
- PTC4 (located in cytoplasm) [PMID 14562095]